Receptor: CD5
Organism: Homo sapiens
Protein name: T-cell surface glycoprotein CD5

Ligands in cell-cell communication lists:
CD5L (CD5 antigen-like): listed by Baccin 2019 (via LIANA), CellTalkDB, Cellinker (via LIANA), ConnectomeDB2025, EMBRACE (via LIANA), LIANA consensus, LRdb, NicheNet v2, OmniPath ligrecextra, Ramilowski 2015, connectomeDB2020, iTALK; secreted ligand; inferred from the human pair; literature supported; PMID 9723705
CD72 (B-cell differentiation antigen CD72): listed by ConnectomeDB2025, ICELLNET (via LIANA), ICELLNET v2, LIANA consensus, NicheNet v2; PMID 24950378, 8757302, 1711157, 8806810
CD5 (T-cell surface glycoprotein CD5): listed by ConnectomeDB2025; PMID 20952682
IL6 (Interleukin-6): listed by ConnectomeDB2025; inferred from the human pair; PMID 27096320